CACNA1I: innate immunity interactions
Curated in InnateDB. Organism: Homo sapiens.

CACNA1I interacts with KCND2 (physical association). anti bait coimmunoprecipitation, epithelial cell, embryonic kidney cell line, PMID 20154682
Complex of 3 interactors (physical association). pull down, epithelial cell, embryonic kidney cell line, PMID 20154682